Text mining of the figure suggests these Homo sapiens genes: NPPA, TLR1, TLR3, TLR4, TLR5, TLR6, TLR8, TLR9, TLR2, TLR7, TLR10, NPR1, MAGEE1, NLRP3, PYCARD, IL18

Caption: NPs interfere with canonical, non-canonical and alternative routes of inflammasome activation. Canonical inflammasome activation requires two signals: the first, represented by TLR-ligand engagement, involves NF-κB and ERK1/2 activation and culminates in the increased expression of pro-IL-1β and PRRs, such as NLRP3; the second, provided by stress signals, results in Caspase-1 activation and pro-IL-1β cleavage. NPs, by binding to NPR-1 induce an intracellular increase in cGMP which activates PKG-I. This latter is responsible for NF-κB and ERK1/2 inhibition and possibly for the phosphorylation of NLRP3, thus impeding the assembly of the inflammasome platform. Non-canonical inflammasome signaling depends on the activation of Caspase-4 and -5 in human by a direct binding to cytosolic LPS. Caspase-4/5 process Gasdermin D which translocates to the plasma membrane forming pores that may cause K+ efflux responsible for inflammasome platform assembly. Moreover, Gasdermin D may serve as a conduit for the release of IL-1β. NPs-induced increase in intracellular cGMP levels inhibits Gasdermin D cleavage. Alternative inflammasome activation pathway culminates, upon TLR4 engagement, TRIF and RIPK1 endorsement, in the cleavage of Caspase-8 which can directly cleave pro-IL-1β or regulate the NLRP3 inflammasome. PKG-I, activated by cGMP, reduced RIPK1 expression levels. Moreover, the intracellular cGMP rise evoked by NPs leads to inhibition of Caspase-8 cleavage.
Paper: ANP and BNP Exert Anti-Inflammatory Action via NPR-1/cGMP Axis by Interfering with Canonical, Non-Canonical, and Alternative Routes of Inflammasome Activation in Human THP1 Cells. Letizia Mezzasoma, et al. Int J Mol Sci. 2021 Jan;22(1):24. PMC7792787, F6
Pathway figure: NPs interfere with canonical, non-canonical and alternative routes of inflammasome activation
